Type: protein
Organism: Homo sapiens

Targets:
[this protein] up-regulates the activity of NOTCH1 by binding. PMID 28144959
[this protein] up-regulates the activity of BAX by relocalization. PMID 11331249

Regulator: RERE
Identifier: Q9P2R6
Protein name: Arginine-glutamic acid dipeptide repeats protein